Organism: Homo sapiens
Type: enzyme
Location: Membrane; Late endosome membrane; Lysosome membrane; Multi-pass membrane protein
General function: Involved in nucleoside transmembrane transporter activity
Specific function: Mediates both influx and efflux of nucleosides across the membrane (equilibrative transporter). Mediates transport of adenine, adenosine and uridine, as well as several nucleoside analog drugs, such as anticancer and antiviral agents, including cladribine, cordycepin, tubercidin and AZT. Does not transport hypoxanthine
Domains: Nucleoside_tran (PF01733)

## Associated metabolites
Adenine; Cordycepin; tubercidin

## Gene Ontology
Component: membrane; cell part
Function: substrate-specific transmembrane transporter activity; nucleoside transmembrane transporter activity; nucleobase, nucleoside, nucleotide and nucleic acid transmembrane transporter activity; transmembrane transporter activity; transporter activity
Process: transport; establishment of localization

## References
PMID 14702039, PMID 15489334, PMID 15164054, PMID 12975309, PMID 17897319, PMID 12384580, PMID 11396612, PMID 15701636, PMID 18940313

Protein: Equilibrative nucleoside transporter 3 (gene SLC29A3, UniProt Q9BZD2, HMDBP03280, locus 10q22.1); also called Solute carrier family 29 member 3, hENT3